EC 4.6.1.2: guanylate cyclase (BRENDA) (part 19 of 20)
Reaction: GTP = 3',5'-cyclic GMP + diphosphate

Names used (continued):
- sGC; further papers [Cabilla 2009, Jebelovszki 2008, Zhou 2008a, Schmidt 2008, Perkins 2009, Egemnazarov 2008, Zhou 2008b, Knorr 2008, Singh 2009, Derbyshire 2008, Capece 2008, Coffey 2008, Antosova 2008, El-Awady 2008, Oppermann 2008, Haramis 2008, Hoenicka 2008, Ruiz-Torres 2009, Brahmajothi 2008, Sayed 2008, Nishida 2009, Ribeiro 2008, Dhaese 2008a, Schermuly 2008, Grimminger 2009]
- sGC; further papers [Vazquez-Padron 2008, Bolin 2009, Matsuda 2008, Schmidt 2009, Ellis 2008, Sharina 2008, Marro 2008, Hu 2008, Powers-Martin 2008, Frey 2008a, Frey 2008b, Moreno 2008, Lee 2009, Murthy 2008, Nagayama 2008, Fernandes 2008, Mayer 2008, De Backer 2008, Dhaese 2008b, Iino 2008, Kollau 2009, Mathis 2008, Emmons 2009, Vanneste 2008, Toque 2008]
- sGC; further papers [Murphy 2009, Morbidelli 2010, Newton 2010, Sovershaev 2009, Spyridonidou 2009, von Wantoch Rekowski 2010, Ma 2010, James 2009, Miller 2010, Mueck 2010, Cardoso 2010, Riego 2009, Suryanarayana 2009, Hidaka 2010, Park 2010, Spohr 2009, Ribeiro 2010, Baskaran 2011a, Ramanathan 2011, Makino 2011, Baehre 2014, Seeger 2014, Baskaran 2011b, Allerston 2013, Ghosh 2012]
- sGC; further papers [Purohit 2013, Stuehr 2021]
- sGC alpha2 inhibitory isoform; Rattus norvegicus [Cabilla 2009]
- sGC alpha2 isoform; Rattus norvegicus [Cabilla 2009]
- sGCalpha1; Mus musculus [Nishida 2009]
- sGCalpha2beta1; Mus musculus [Dhaese 2008b]
- sGCbeta1 (beta1 subunit of soluble guanylyl cyclase); Rattus norvegicus [Ma 2010]
- sGCbeta3 (soluble guanylyl cyclase beta-3 subunit); Lymnaea stagnalis [Ribeiro 2010]
- soluble GC; Canis lupus familiaris [Martin 2007]
- soluble guanylate cyclase; Homo sapiens, Mus musculus, Bos taurus, Rattus norvegicus, Drosophila melanogaster, Vibrio cholerae serotype O1, Clostridium botulinum, Caldanaerobacter subterraneus subsp. tengcongensis, Legionella pneumophila, Nostoc punctiforme, Chlamydomonas reinhardtii, Didelphis albiventris, Sus scrofa, Ipomoea nil, Cavia porcellus [Kosarikov 2001, Sitaramayya 2002, Belik 2007, Huang 2007, Madhani 2006, Ro 2007, Poulos 2006, Yazawa 2006, Boon 2006, Winger 2007, Ding 2007, Rothkegel 2007, Jebelovszki 2008, Knorr 2008, Derbyshire 2008, Capece 2008, Coffey 2008, Winger 2008, Ruiz-Torres 2009, Nishida 2009, Dhaese 2008a, Schermuly 2008, Grimminger 2009, Matsuda 2008, Schmidt 2009]
- soluble guanylate cyclase; further papers [Ellis 2008, Powers-Martin 2008, Frey 2008a, Frey 2008b, Moreno 2008, Nagayama 2008, Fernandes 2008, Szmidt-Jaworska 2008, Mayer 2008, Dhaese 2008b, Iino 2008, Kollau 2009, Mathis 2008, Emmons 2009, Vanneste 2008, Baskaran 2011a, Ramanathan 2011, Makino 2011, Seeger 2014, Allerston 2013]
- soluble guanylate cyclase alpha1; Mus musculus [Dhaese 2008a]
- soluble guanylate cyclase alpha2; Mus musculus [Dhaese 2008a]
- soluble guanylyl cyclase; Bos taurus, Homo sapiens, Rattus norvegicus, Dictyostelium sp., Dictyostelium discoideum, Canis lupus familiaris, Macaca mulatta, Macaca fascicularis, Callithrix jacchus, Leishmania donovani, Caldanaerobacter subterraneus subsp. tengcongensis, Drosophila melanogaster, Bombyx mori, Caenorhabditis elegans, Apis mellifera, Manduca sexta, Tribolium castaneum, Anopheles gambiae, Drosophila pseudoobscura, Mus musculus, Sus scrofa, Oryctolagus cuniculus, Cavia porcellus, Ovis aries, Mustela putorius furo, Cricetinae, Lymnaea stagnalis, Mammalia [Serfass 2001, Koglin 2004, Lamothe 2004, Schmidt 2003, Roelofs 2002, Koglin 2003, Martin 2003, Ruiz-Stewart 2004, Lee 2000, Veltman 2004, Martin 2007, Bidmon 2006, Isenberg 2006, Karmakar 2006, Martin 2006, Pifarre 2007, Vermehren 2006, Veltman 2006, Zhou 2008a, Schmidt 2008, Perkins 2009, Egemnazarov 2008, Singh 2009, Antosova 2008, El-Awady 2008]
- soluble guanylyl cyclase; further papers [Oppermann 2008, Haramis 2008, Hoenicka 2008, Brahmajothi 2008, Sayed 2008, Ribeiro 2008, Vazquez-Padron 2008, Bolin 2009, Ellis 2008, Roy 2008, Marro 2008, Hu 2008, Maron 2009, Morton 2008, Lee 2009, Fusi 2008, Murthy 2008, De Backer 2008, Toque 2008, Murphy 2009, Morbidelli 2010, Newton 2010, Sovershaev 2009, Spyridonidou 2009, von Wantoch Rekowski 2010]
- soluble guanylyl cyclase; further papers [Ma 2010, James 2009, Miller 2010, Mueck 2010, Cardoso 2010, Riego 2009, Suryanarayana 2009, Hidaka 2010, Park 2010, Spohr 2009, Ribeiro 2010, Baehre 2014, Baskaran 2011b, Ghosh 2012, Purohit 2013, Stuehr 2021]
- SONO; Clostridium botulinum, Caldanaerobacter subterraneus subsp. tengcongensis [Poulos 2006]
- STA; Sus scrofa [Lauber 2009]
- Tar4 protein; Caldanaerobacter subterraneus subsp. tengcongensis [Vermehren 2006]

References:
[Serfass 2001] Serfass, L.; Carr, H.S.; Aschenbrenner, L.M.; Burstyn, J.N. Calcium ion downregulates soluble guanylyl cyclase activity: Evidence for a two-metal ion catalytic mechanism (2001), Arch. Biochem. Biophys., 387, 47-56.
[Kosarikov 2001] Kosarikov, D.N.; Young, P.; Uversky, V.N.; Gerber, N.C. Human soluble guanylate cyclase: functional expression, purification and structural characterization (2001), Arch. Biochem. Biophys., 388, 185-197.
[Koglin 2004] Koglin, M.; Behrends, S. Native human nitric oxide sensitive guanylyl cyclase: purification and characterization (2004), Biochem. Pharmacol., 67, 1579-1585.
[Lamothe 2004] Lamothe, M.; Chang, F.J.; Balashova, N.; Shirokov, R.; Beuve, A. Functional Characterization of Nitric Oxide and YC-1 Activation of Soluble Guanylyl Cyclase: Structural Implication for the YC-1 Binding Site? (2004), Biochemistry, 43, 3039-3048.
[Schmidt 2003] Schmidt, P.; Schramm, M.; Schroder, H.; Stasch, J.P. Mechanisms of nitric oxide independent activation of soluble guanylyl cyclase (2003), Eur. J. Pharmacol., 468, 167-174.
[Roelofs 2002] Roelofs, J.; Van Haastert, P.J.M. Characterization of two unusual guanylyl cyclases from Dictyostelium (2002), J. Biol. Chem., 277, 9167-9174.
[Koglin 2003] Koglin, M.; Behrends, S. A Functional domain of the a1 subunit of soluble guanylyl cyclase is necessary for activation of the enzyme by nitric oxide and YC-1 but is not involved in heme binding (2003), J. Biol. Chem., 278, 12590-12597.
[Sitaramayya 2002] Sitaramayya, A. Soluble guanylate cyclases in the retina (2002), Mol. Cell. Biochem., 230, 177-186.
[Martin 2003] Martin, E.; Sharina, I.; Kots, A.; Murad, F. A constitutively activated mutant of human soluble guanylyl cyclase (sGC): Implication for the mechanism of sGC activation (2003), Proc. Natl. Acad. Sci. USA, 100, 9208-9213.
[Ruiz-Stewart 2004] Ruiz-Stewart, I.; Tiyyagura, S.R.; Lin, J.E.; Kazerounian, S.; Pitari, G.M.; Schulz, S.; Martin, E.; Murad, F.; Waldman, S.A. Guanylyl cyclase is an ATP sensor coupling nitric oxide signaling to cell metabolism (2004), Proc. Natl. Acad. Sci. USA, 101, 37-42.
[Lee 2000] Lee, Y.C.; Martin, E.; Murad, F. Human recombinant soluble guanylyl cyclase: expression, purification, and regulation (2000), Proc. Natl. Acad. Sci. USA, 97, 10763-10768.
[Veltman 2004] Veltman, D.M.; Bosgraaf, L.; van Haastert, P.J.M. Unusual guanylyl cyclases and cGMP signaling in Dictyostelium discoideum (2004), Vitam. Horm., 69, 95-115.
[Belik 2007] Belik, J.; Hehne, N.; Pan, J.; Behrends, S. Soluble guanylate cyclase-dependent relaxation is reduced in the adult rat bronchial smooth muscle (2007), Am. J. Physiol. Lung Cell Mol. Physiol., 292, L699-L703.
[Martin 2007] Martin, F.L.; Supaporn, T.; Chen, H.H.; Sandberg, S.M.; Matsuda, Y.; Jougasaki, M.; Burnett, J.C. Distinct roles for renal particulate and soluble guanylyl cyclases in preserving renal function in experimental acute heart failure (2007), Am. J. Physiol. Regul. Integr. Comp. Physiol., 293, R1580-R1585.
[Huang 2007] Huang, S.H.; Rio, D.C.; Marletta, M.A. Ligand binding and inhibition of an oxygen-sensitive soluble guanylate cyclase, Gyc-88E, from Drosophila (2007), Biochemistry, 46, 15115-15122.
[Madhani 2006] Madhani, M.; Okorie, M.; Hobbs, A.J.; MacAllister, R.J. Reciprocal regulation of human soluble and particulate guanylate cyclases in vivo (2006), Br. J. Pharmacol., 149, 797-801.
[Ro 2007] Ro, J.Y.; Lee, J.; Capra, N.F.; Zhang, Y. Role of soluble guanylate cyclase in the trigeminal subnucleus caudalis in capsaicin-induced muscle hypersensitivity (2007), Brain Res., 1184, 141-148.
[Bidmon 2006] Bidmon, H.J.; Mohlberg, H.; Habermann, G.; Buse, E.; Zilles, K.; Behrends, S. Cerebellar localization of the NO-receptive soluble guanylyl cyclase subunits-alpha(2)/beta (1) in non-human primates (2006), Cell Tissue Res., 326, 707-714.
[Poulos 2006] Poulos, T.L. Soluble guanylate cyclase (2006), Curr. Opin. Struct. Biol., 16, 736-743.
[Isenberg 2006] Isenberg, J.S.; Ridnour, L.A.; Thomas, D.D.; Wink, D.A.; Roberts, D.D.; Espey, M.G. Guanylyl cyclase-dependent chemotaxis of endothelial cells in response to nitric oxide gradients (2006), Free Radic. Biol. Med., 40, 1028-1033.
[Karmakar 2006] Karmakar, S.; Ukil, A.; Mukherjee, S.; Das, P.K. Regulation of guanylyl cyclase by intracellular Ca2+ in relation to the infectivity of the protozoan parasite, Leishmania donovani (2006), Int. J. Biochem. Cell Biol., 38, 1277-1289.
[Yazawa 2006] Yazawa, S.; Tsuchiya, H.; Hori, H.; Makino, R. Functional characterization of two nucleotide-binding sites in soluble guanylate cyclase (2006), J. Biol. Chem., 281, 21763-21770.
[Boon 2006] Boon, E.M.; Davis, J.H.; Tran, R.; Karow, D.S.; Huang, S.H.; Pan, D.; Miazgowicz, M.M.; Mathies, R.A.; Marletta, M.A. Nitric oxide binding to prokaryotic homologs of the soluble guanylate cyclase beta1 H-NOX domain (2006), J. Biol. Chem., 281, 21892-21902.
[Martin 2006] Martin, E.; Berka, V.; Bogatenkova, E.; Murad, F.; Tsai, A.L. Ligand selectivity of soluble guanylyl cyclase: effect of the hydrogen-bonding tyrosine in the distal heme pocket on binding of oxygen, nitric oxide, and carbon monoxide (2006), J. Biol. Chem., 281, 27836-27845.
[Winger 2007] Winger, J.A.; Derbyshire, E.R.; Marletta, M.A. Dissociation of nitric oxide from soluble guanylate cyclase and heme-nitric oxide/oxygen binding domain constructs (2007), J. Biol. Chem., 282, 897-907.
[Pifarre 2007] Pifarre, P.; Garcia, A.; Mengod, G. Species differences in the localization of soluble guanylyl cyclase subunits in monkey and rat brain (2007), J. Comp. Neurol., 500, 942-957.
[Ding 2007] Ding, J.D.; Weinberg, R.J. Distribution of soluble guanylyl cyclase in rat retina (2007), J. Comp. Neurol., 502, 734-745.
[Vermehren 2006] Vermehren, A.; Langlais, K.K.; Morton, D.B. Oxygen-sensitive guanylyl cyclases in insects and their potential roles in oxygen detection and in feeding behaviors (2006), J. Insect Physiol., 52, 340-348.
[Veltman 2006] Veltman, D.M.; Van Haastert, P.J. Guanylyl cyclase protein and cGMP product independently control front and back of chemotaxing Dictyostelium cells (2006), Mol. Biol. Cell, 17, 3921-3929.
[Rothkegel 2007] Rothkegel, C.; Schmidt, P.M.; Atkins, D.J.; Hoffmann, L.S.; Schmidt, H.H.; Schroeder, H.; Stasch, J.P. Dimerization region of soluble guanylate cyclase characterized by bimolecular fluorescence complementation in vivo (2007), Mol. Pharmacol., 72, 1181-1190.
[Cabilla 2009] Cabilla, J.P.; Ronchetti, S.A.; Nudler, S.I.; Miler, E.A.; Quinteros, F.A.; Duvilanski, B.H. Nitric oxide sensitive-guanylyl cyclase subunits expression changes during estrous cycle in anterior pituitary glands (2009), Am. J. Physiol. Endocrinol. Metab., 296, 731-737.
[Jebelovszki 2008] Jebelovszki, E.; Kiraly, C.; Erdei, N.; Feher, A.; Pasztor, E.T.; Rutkai, I.; Forster, T.; Edes, I.; Koller, A.; Bagi, Z. High-fat diet-induced obesity leads to increased NO sensitivity of rat coronary arterioles: role of soluble guanylate cyclase activation (2008), Am. J. Physiol. Heart Circ. Physiol., 294, H2558-H2564.
[Zhou 2008a] Zhou, Z.; Pyriochou, A.; Kotanidou, A.; Dalkas, G.; van Eickels, M.; Spyroulias, G.; Roussos, C.; Papapetropoulos, A. Soluble guanylyl cyclase activation by HMR-1766 (ataciguat) in cells exposed to oxidative stress (2008), Am. J. Physiol. Heart Circ. Physiol., 295, H1763-H1771.
[Schmidt 2008] Schmidt, E.P.; Damarla, M.; Rentsendorj, O.; Servinsky, L.E.; Zhu, B.; Moldobaeva, A.; Gonzalez, A.; Hassoun, P.M.; Pearse, D.B. Soluble guanylyl cyclase contributes to ventilator-induced lung injury in mice (2008), Am. J. Physiol. Lung Cell Mol. Physiol., 295, L1056-L1065.
[Perkins 2009] Perkins, W.J.; Kost, S.L.; Danielson, M.A. Prolonged NO treatment decreases alpha adrenoreceptor agonist responsiveness in porcine pulmonary artery due to persistent soluble guanylyl cyclase activation (2009), Am. J. Physiol. Lung Cell Mol. Physiol., 296, 666-673.
[Egemnazarov 2008] Egemnazarov, B.; Sydykov, A.; Schermuly, R.T.; Weissmann, N.; Stasch, J.P.; Sarybaev, A.S.; Seeger, W.; Grimminger, F.; Ghofrani, H.A. Novel soluble guanylyl cyclase stimulator BAY 41-2272 attenuates ischemia/reperfusion induced lung injury (2008), Am. J. Physiol. Lung Cell Mol. Physiol., 296, L462-L469.
[Zhou 2008b] Zhou, Z.; Sayed, N.; Pyriochou, A.; Roussos, C.; Fulton, D.; Beuve, A.; Papapetropoulos, A. Protein kinase G phosphorylates soluble guanylyl cyclase on serine 64 and inhibits its activity (2008), Arterioscler. Thromb. Vasc. Biol., 28, 1803-1810.
[Knorr 2008] Knorr, A.; Hirth-Dietrich, C.; Alonso-Alija, C.; Haerter, M.; Hahn, M.; Keim, Y.; Wunder, F.; Stasch, J.P. Nitric oxide-independent activation of soluble guanylate cyclase by BAY 60-2770 in experimental liver fibrosis (2008), Arzneimittelforschung, 58, 71-80.
[Singh 2009] Singh, S.; Gray, T.; Wurster, R.D. Nitric oxide and carbon monoxide synthesizing enzymes and soluble guanylyl cyclase within neurons of adult human cardiac ganglia (2009), Auton. Neurosci., 145, 93-98.
[Derbyshire 2008] Derbyshire, E.R.; Gunn, A.; Ibrahim, M.; Spiro, T.G.; Britt, R.D.; Marletta, M.A. Characterization of two different five-coordinate soluble guanylate cyclase ferrous-nitrosyl complexes (2008), Biochemistry, 47, 3892-3899.
[Capece 2008] Capece, L.; Estrin, D.A.; Marti, M.A. Dynamical characterization of the heme NO oxygen binding (HNOX) domain. Insight into soluble guanylate cyclase allosteric transition (2008), Biochemistry, 47, 9416-9427.
[Coffey 2008] Coffey, M.J.; Phare, S.M.; Luo, M.; Peters-Golden, M. Guanylyl cyclase and protein kinase G mediate nitric oxide suppression of 5-lipoxygenase metabolism in rat alveolar macrophages (2008), Biochim. Biophys. Acta, 1781, 299-305.
[Antosova 2008] Antosova, M.; Strapkova, A.; Turcan, T. Exogenous irritant-induced airway hyperreactivity and inhibition of soluble guanylyl cyclase (2008), Biol. Res. Nurs., 10, 93-101.
[Winger 2008] Winger, J.A.; Derbyshire, E.R.; Lamers, M.H.; Marletta, M.A.; Kuriyan, J. The crystal structure of the catalytic domain of a eukaryotic guanylate cyclase (2008), BMC Struct. Biol., 8, 42.
[El-Awady 2008] El-Awady, M.S.; Smirnov, S.V.; Watson, M.L. Desensitization of the soluble guanylyl cyclase/cGMP pathway by lipopolysaccharide in rat isolated pulmonary artery but not aorta (2008), Br. J. Pharmacol., 155, 1164-1173.
[Oppermann 2008] Oppermann, M.; Dao, V.T.; Suvorava, T.; Bas, M.; Kojda, G. Effect of oral organic nitrates on expression and activity of vascular soluble guanylyl cyclase (2008), Br. J. Pharmacol., 155, 335-342.
[Haramis 2008] Haramis, G.; Zhou, Z.; Pyriochou, A.; Koutsilieris, M.; Roussos, C.; Papapetropoulos, A. cGMP-independent anti-tumour actions of the inhibitor of soluble guanylyl cyclase, ODQ, in prostate cancer cell lines (2008), Br. J. Pharmacol., 155, 804-813.
[Hoenicka 2008] Hoenicka, M.; Schmid, C. Cardiovascular effects of modulators of soluble guanylyl cyclase activity (2008), Cardiovasc. Hematol. Agents Med. Chem., 6, 287-301.
[Ruiz-Torres 2009] Ruiz-Torres, M.P.; Griera, M.; Chamorro, A.; Diez-Marques, M.L.; Rodriguez-Puyol, D.; Rodriguez-Puyol, M. Tirofiban increases soluble guanylate cyclase in rat vascular walls: pharmacological and pathophysiological consequences (2009), Cardiovasc. Res., 82, 125-132.
[Brahmajothi 2008] Brahmajothi, M.V.; Campbell, D.L. Heterogeneous expression of NO-activated soluble guanylyl cyclase in mammalian heart: implications for NO- and redox-mediated indirect versus direct regulation of cardiac ion channel function (2008), Channels, 1, 353-365.
[Sayed 2008] Sayed, N.; Kim, D.D.; Fioramonti, X.; Iwahashi, T.; Duran, W.N.; Beuve, A. Nitroglycerin-induced S-nitrosylation and desensitization of soluble guanylyl cyclase contribute to nitrate tolerance (2008), Circ. Res., 103, 606-614.
[Nishida 2009] Nishida, T.; Yu, J.D.; Minamishima, S.; Sips, P.Y.; Searles, R.J.; Buys, E.S.; Janssens, S.; Brouckaert, P.; Bloch, K.D.; Ichinose, F. Protective effects of nitric oxide synthase 3 and soluble guanylate cyclase on the outcome of cardiac arrest and cardiopulmonary resuscitation in mice (2009), Crit. Care Med., 37, 256-262.
[Ribeiro 2008] Ribeiro, M.; Straub, V.A.; Schofield, M.; Picot, J.; Benjamin, P.R.; OShea, M.; Korneev, S.A. Characterization of NO-sensitive guanylyl cyclase: expression in an identified interneuron involved in NO-cGMP-dependent memory formation (2008), Eur. J. Neurosci., 28, 1157-1165.
[Dhaese 2008a] Dhaese, I.; Vanneste, G.; Sips, P.; Buys, E.; Brouckaert, P.; Lefebvre, R.A. Involvement of soluble guanylate cyclase alpha1 and alpha2, and SKCa channels in NANC relaxation of mouse distal colon (2008), Eur. J. Pharmacol., 589, 251-259.
[Schermuly 2008] Schermuly, R.T.; Stasch, J.P.; Pullamsetti, S.S.; Middendorff, R.; Mueller, D.; Schlueter, K.D.; Dingendorf, A.; Hackemack, S.; Kolosionek, E.; Kaulen, C.; Dumitrascu, R.; Weissmann, N.; Mittendorf, J.; Klepetko, W.; Seeger, W.; Ghofrani, H.A.; Grimminger, F. Expression and function of soluble guanylate cyclase in pulmonary arterial hypertension (2008), Eur. Respir. J., 32, 881-891.
[Grimminger 2009] Grimminger, F.; Weimann, G.; Frey, R.; Voswinckel, R.; Thamm, M.; Boelkow, D.; Weissmann, N.; Mueck, W.; Unger, S.; Wensing, G.; Schermuly, R.T.; Ghofrani, H.A. First acute haemodynamic study of soluble guanylate cyclase stimulator riociguat in pulmonary hypertension (2009), Eur. Respir. J., 33, 785-792.
[Vazquez-Padron 2008] Vazquez-Padron, R.I.; Pham, S.M.; Mateu, D.; Khan, S.; Aitouche, A. An internal ribosome entry site mediates the initiation of soluble guanylyl cyclase beta2 mRNA translation (2008), FEBS J., 275, 3598-3607.
[Bolin 2009] Bolin, C.; Cardozo-Pelaez, F. Characterization of oxidized guanosine 5-triphosphate as a viable inhibitor of soluble guanylyl cyclase (2009), Free Radic. Biol. Med., 46, 828-835.
[Matsuda 2008] Matsuda, N.M.; Lemos, M.C.; Feitosa, R.L. The effect of guanylate cyclase inhibitors on non-adrenergic and non-cholinergic neurogenic relaxations of the South American opossum lower esophageal sphincter (2008), Fundam. Clin. Pharmacol., 22, 299-304.
[Schmidt 2009] Schmidt, H.H.; Schmidt, P.M.; Stasch, J.P. NO- and haem-independent soluble guanylate cyclase activators (2009), Handb. Exp. Pharmacol., 191, 309-339.
[Ellis 2008] Ellis, D.Z.; Dismuke, W.M.; Chokshi, B.M. Characterization of soluble guanylate cyclase in NO-induced increases in aqueous humor outflow facility and in the trabecular meshwork (2008), Invest. Ophthalmol. Vis. Sci., 50, 1808-1813.
[Sharina 2008] Sharina, I.G.; Jelen, F.; Bogatenkova, E.P.; Thomas, A.; Martin, E.; Murad, F. Alpha1 soluble guanylyl cyclase (sGC) splice forms as potential regulators of human sGC activity (2008), J. Biol. Chem., 283, 15104-15113.
[Roy 2008] Roy, B.; Halvey, E.J.; Garthwaite, J. An enzyme-linked receptor mechanism for nitric oxide-activated guanylyl cyclase (2008), J. Biol. Chem., 283, 18841-18851.
[Marro 2008] Marro, M.L.; Peiro, C.; Panayiotou, C.M.; Baliga, R.S.; Meurer, S.; Schmidt, H.H.; Hobbs, A.J. Characterization of the human alpha1 beta1 soluble guanylyl cyclase promoter: key role for NF-kappaB(p50) and CCAAT-binding factors in regulating expression of the nitric oxide receptor (2008), J. Biol. Chem., 283, 20027-20036.
[Hu 2008] Hu, X.; Murata, L.B.; Weichsel, A.; Brailey, J.L.; Roberts, S.A.; Nighorn, A.; Montfort, W.R. Allostery in recombinant soluble guanylyl cyclase from Manduca sexta (2008), J. Biol. Chem., 283, 20968-20977.
[Maron 2009] Maron, B.A.; Zhang, Y.Y.; Handy, D.E.; Beuve, A.; Tang, S.S.; Loscalzo, J.; Leopold, J.A. Aldosterone increases oxidant stress to impair guanylyl cyclase activity by cysteinyl thiol oxidation in vascular smooth muscle cells (2009), J. Biol. Chem., 284, 7665-7672.
[Powers-Martin 2008] Powers-Martin, K.; Barron, A.M.; Auckland, C.H.; McCooke, J.K.; McKitrick, D.J.; Arnolda, L.F.; Phillips, J.K. Immunohistochemical assessment of cyclic guanosine monophosphate (cGMP) and soluble guanylate cyclase (sGC) within the rostral ventrolateral medulla (2008), J. Biomed. Sci., 15, 801-812.
[Frey 2008a] Frey, R.; Mueck, W.; Unger, S.; Artmeier-Brandt, U.; Weimann, G.; Wensing, G. Pharmacokinetics, pharmacodynamics, tolerability, and safety of the soluble guanylate cyclase activator cinaciguat (BAY 58-2667) in healthy male volunteers (2008), J. Clin. Pharmacol., 48, 1400-1410.
[Frey 2008b] Frey, R.; Mueck, W.; Unger, S.; Artmeier-Brandt, U.; Weimann, G.; Wensing, G. Single-dose pharmacokinetics, pharmacodynamics, tolerability, and safety of the soluble guanylate cyclase stimulator BAY 63-2521: an ascending-dose study in healthy male volunteers (2008), J. Clin. Pharmacol., 48, 926-934.
[Morton 2008] Morton, D.B.; Stewart, J.A.; Langlais, K.K.; Clemens-Grisham, R.A.; Vermehren, A. Synaptic transmission in neurons that express the Drosophila atypical soluble guanylyl cyclases, Gyc-89Da and Gyc-89Db, is necessary for the successful completion of larval and adult ecdysis (2008), J. Exp. Biol., 211, 1645-1656.
[Moreno 2008] Moreno, J.A.; Sullivan, K.A.; Carbone, D.L.; Hanneman, W.H.; Tjalkens, R.B. Manganese potentiates nuclear factor-kappaB-dependent expression of nitric oxide synthase 2 in astrocytes by activating soluble guanylate cyclase and extracellular responsive kinase signaling pathways (2008), J. Neurosci. Res., 86, 2028-2038.
[Lee 2009] Lee, H.G.; Kim, S.Y.; Kim, d.u..S.; Seo, S.R.; Lee, S.I.; Shin, D.M.; De Smet, P.; Seo, J.T. 1H-[1,2,4]oxadiazolo[4,3-a]quinoxalin-1-one inhibits neurite outgrowth and causes neurite retraction in PC12 cells independently of soluble guanylyl cyclase (2009), J. Neurosci. Res., 87, 269-277.
[Fusi 2008] Fusi, F.; Ferrara, A.; Koorbanally, C.; Crouch, N.R.; Mulholland, D.A.; Sgaragli, G. Vascular myorelaxing activity of isolates from South African Hyacinthaceae partly mediated by activation of soluble guanylyl cyclase in rat aortic ring preparations (2008), J. Pharm. Pharmacol., 60, 489-497.
[Murthy 2008] Murthy, K.S. Inhibitory phosphorylation of soluble guanylyl cyclase by muscarinic m2 receptors via Gbetagamma-dependent activation of c-Src kinase (2008), J. Pharmacol. Exp. Ther., 325, 183-189.
[Nagayama 2008] Nagayama, T.; Zhang, M.; Hsu, S.; Takimoto, E.; Kass, D.A. Sustained soluble guanylate cyclase stimulation offsets nitric-oxide synthase inhibition to restore acute cardiac modulation by sildenafil (2008), J. Pharmacol. Exp. Ther., 326, 380-387.
[Fernandes 2008] Fernandes, D.; de Sordi, R.; Pacheco, L.K.; Nardi, G.M.; Heckert, B.T.; Villela, C.G.; Lobo, A.R.; Barja-Fidalgo, C.; Assreuy, J. Late but not early inhibition of soluble guanylate cyclase decreases mortality in a rat sepsis model (2008), J. Pharmacol. Exp. Ther., 328, 991-999.
[Szmidt-Jaworska 2008] Szmidt-Jaworska, A.; Jaworski, K.; Kopcewicz, J. Effect of light on soluble guanylyl cyclase activity in Pharbitis nil seedlings (2008), J. Photochem. Photobiol. B Biol., 93, 9-15.
[Mayer 2008] Mayer, B.; Kleschyov, A.L.; Stessel, H.; Russwurm, M.; Munzel, T.; Koesling, D.; Schmidt, K. Inactivation of soluble guanylate cyclase by stoichiometric S-nitrosation (2008), Mol. Pharmacol., 75, 886-891.
[De Backer 2008] De Backer, O.; Elinck, E.; Sips, P.; Buys, E.; Brouckaert, P.; Lefebvre, R.A. Role of the soluble guanylyl cyclase alpha1/alpha2 subunits in the relaxant effect of CO and CORM-2 in murine gastric fundus (2008), Naunyn Schmiedebergs Arch. Pharmacol., 378, 493-502.
[Dhaese 2008b] Dhaese, I.; Vanneste, G.; Sips, P.; Buys, E.S.; Brouckaert, P.; Lefebvre, R.A. Small intestinal motility in soluble guanylate cyclase alpha1 knockout mice: (Jejunal phenotyping of sGCalpha1 knockout mice) (2008), Naunyn Schmiedebergs Arch. Pharmacol., 379, 473-487.
[Iino 2008] Iino, S.; Horiguchi, K.; Nojyo, Y. Interstitial cells of Cajal are innervated by nitrergic nerves and express nitric oxide-sensitive guanylate cyclase in the guinea-pig gastrointestinal tract (2008), Neuroscience, 152, 437-448.
[Kollau 2009] Kollau, A.; Beretta, M.; Russwurm, M.; Koesling, D.; Keung, W.M.; Schmidt, K.; Mayer, B. Mitochondrial nitrite reduction coupled to soluble guanylate cyclase activation: lack of evidence for a role in the bioactivation of nitroglycerin (2009), Nitric Oxide, 20, 53-60.
[Lauber 2009] Lauber, T.; Tidten, N.; Matecko, I.; Zeeb, M.; Roesch, P.; Marx, U.C. Design and characterization of a soluble fragment of the extracellular ligand-binding domain of the peptide hormone receptor guanylyl cyclase-C (2009), Protein Eng. Des. Sel., 22, 1-7.
[Mathis 2008] Mathis, K.J.; Emmons, T.L.; Curran, D.F.; Day, J.E.; Tomasselli, A.G. High yield purification of soluble guanylate cyclase from bovine lung (2008), Protein Expr. Purif., 60, 58-63.
[Emmons 2009] Emmons, T.L.; Mathis, K.J.; Shuck, M.E.; Reitz, B.A.; Curran, D.F.; Walker, M.C.; Leone, J.W.; Day, J.E.; Bienkowski, M.J.; Fischer, H.D.; Tomasselli, A.G. Purification and characterization of recombinant human soluble guanylate cyclase produced from baculovirus-infected insect cells (2009), Protein Expr. Purif., 65, 133-139.
[Vanneste 2008] Vanneste, G.; Van Nassauw, L.; Kalfin, R.; Van Colen, I.; Elinck, E.; Van Crombruggen, K.; Timmermans, J.P.; Lefebvre, R.A. Jejunal cholinergic, nitrergic, and soluble guanylate cyclase activity in postoperative ileus (2008), Surgery, 144, 410-426.
[Toque 2008] Toque, H.A.; Antunes, E.; Teixeira, C.E.; De Nucci, G. Increased cyclic guanosine monophosphate synthesis and calcium entry blockade account for the relaxant activity of the nitric oxide-independent soluble guanylyl cyclase stimulator BAY 41-2272 in the rabbit penile urethra (2008), Urology, 72, 711-715.
[Murphy 2009] Murphy, B.A.; Fakira, K.A.; Song, Z.; Beuve, A.; Routh, V.H. AMP-activated protein kinase and nitric oxide regulate the glucose sensitivity of ventromedial hypothalamic glucose-inhibited neurons (2009), Am. J. Physiol. Cell Physiol., 297, C750-C758.
[Morbidelli 2010] Morbidelli, L.; Pyriochou, A.; Filippi, S.; Vasileiadis, I.; Roussos, C.; Zhou, Z.; Loutrari, H.; Waltenberger, J.; Stoessel, A.; Giannis, A.; Ziche, M.; Papapetropoulos, A. The soluble guanylyl cyclase inhibitor NS-2028 reduces vascular endothelial growth factor-induced angiogenesis and permeability (2010), Am. J. Physiol. Regul. Integr. Comp. Physiol., 298, R824-R832.
[Newton 2010] Newton, M.; Niewczas, I.; Clark, J.; Bellamy, T.C. A real-time fluorescent assay of the purified nitric oxide receptor, guanylyl cyclase (2010), Anal. Biochem., 402, 129-136.
[Sovershaev 2009] Sovershaev, M.A.; Egorina, E.M.; Hansen, J.B.; Osterud, B.; Pacher, P.; Stasch, J.P.; Evgenov, O.V. Soluble guanylate cyclase agonists inhibit expression and procoagulant activity of tissue factor (2009), Arterioscler. Thromb. Vasc. Biol., 29, 1578-1586.
[Spyridonidou 2009] Spyridonidou, K.; Fousteris, M.; Antonia, M.; Chatzianastasiou, A.; Papapetropoulos, A.; Nikolaropoulos, S. Tricyclic indole and dihydroindole derivatives as new inhibitors of soluble guanylate cyclase (2009), Bioorg. Med. Chem. Lett., 19, 4810-4813.
[von Wantoch Rekowski 2010] von Wantoch Rekowski, M.; Pyriochou, A.; Papapetropoulos, N.; Stoessel, A.; Papapetropoulos, A.; Giannis, A. Synthesis and biological evaluation of oxadiazole derivatives as inhibitors of soluble guanylyl cyclase (2010), Bioorg. Med. Chem., 18, 1288-1296.
[Ma 2010] Ma, X.; Beuve, A.; van den Akker, F. Crystal structure of the signaling helix coiled-coil domain of the beta1 subunit of the soluble guanylyl cyclase (2010), BMC Struct. Biol., 10, 2-2.
[James 2009] James, L.R.; Griffiths, C.H.; Garthwaite, J.; Bellamy, T.C. Inhibition of nitric oxide-activated guanylyl cyclase by calmodulin antagonists (2009), Br. J. Pharmacol., 158, 1454-1464.
[Miller 2010] Miller, T.W.; Isenberg, J.S.; Roberts, D.D. Thrombospondin-1 is an inhibitor of pharmacological activation of soluble guanylate cyclase (2010), Br. J. Pharmacol., 159, 1542-1547.
[Mueck 2010] Mueck, W.; Frey, R. Population pharmacokinetics and pharmacodynamics of cinaciguat, a soluble guanylate cyclase activator, in patients with acute decompensated heart failure (2010), Clin. Pharmacokinet., 49, 119-129.
[Cardoso 2010] Cardoso, M.H.; Morganti, R.P.; Lilla, S.; Murad, F.; De Nucci, G.; Antunes, E.; Marcondes, S. The role of superoxide anion in the inhibitory effect of SIN-1 in thrombin-activated human platelet adhesion (2010), Eur. J. Pharmacol., 627, 229-234.
[Riego 2009] Riego, J.A.; Broniowska, K.A.; Kettenhofen, N.J.; Hogg, N. Activation and inhibition of soluble guanylyl cyclase by S-nitrosocysteine: involvement of amino acid transport system L (2009), Free Radic. Biol. Med., 47, 269-274.
[Suryanarayana 2009] Suryanarayana, S.; Goettle, M.; Huebner, M.; Gille, A.; Mou, T.C.; Sprang, S.R.; Richter, M.; Seifert, R. Differential inhibition of various adenylyl cyclase isoforms and soluble guanylyl cyclase by 2,3-O-(2,4,6-trinitrophenyl)-substituted nucleoside 5-triphosphates (2009), J. Pharmacol. Exp. Ther., 330, 687-695.
[Hidaka 2010] Hidaka, A.; Azuma, Y.T.; Nakajima, H.; Takeuchi, T. Nitric oxide and carbon monoxide act as inhibitory neurotransmitters in the longitudinal muscle of C57BL/6J mouse distal colon (2010), J. Pharmacol. Sci., 112, 231-241.
[Park 2010] Park, W.S.; Ko, J.H.; Ko, E.A.; Son, Y.K.; Hong, d.a..H.; Jung, I.D.; Park, Y.M.; Choi, T.H.; Kim, N.; Han, J. The guanylyl cyclase activator YC-1 directly inhibits the voltage-dependent K+ channels in rabbit coronary arterial smooth muscle cells (2010), J. Pharmacol. Sci., 112, 64-72.
[Spohr 2009] Spohr, F.; Busch, C.J.; Teschendorf, P.; Weimann, J. Selective inhibition of guanylate cyclase prevents impairment of hypoxic pulmonary vasoconstriction in endotoxemic mice (2009), J. Physiol. Pharmacol., 60(2), 107-112.
[Ribeiro 2010] Ribeiro, M.; Schofield, M.; Kemenes, I.; Benjamin, P.R.; OShea, M.; Korneev, S.A. Atypical guanylyl cyclase from the pond snail Lymnaea stagnalis: cloning, sequence analysis and characterization of expression (2010), Neuroscience, 165, 794-800.
[Baskaran 2011a] Baskaran, P.; Heckler, E.J.; van den Akker, F.; Beuve, A. Aspartate 102 in the heme domain of soluble guanylyl cyclase has a key role in NO activation (2011), Biochemistry, 50, 4291-4297.
[Ramanathan 2011] Ramanathan, S.; Mazzalupo, S.; Boitano, S.; Montfort, W.R. Thrombospondin-1 and angiotensin II inhibit soluble guanylyl cyclase through an increase in intracellular calcium concentration (2011), Biochemistry, 50, 7787-7799.
[Makino 2011] Makino, R.; Park, S.Y.; Obayashi, E.; Iizuka, T.; Hori, H.; Shiro, Y. Oxygen binding and redox properties of the heme in soluble guanylate cyclase: implications for the mechanism of ligand discrimination (2011), J. Biol. Chem., 286, 15678-15687.
[Baehre 2014] Baehre, H.; Danker, K.Y.; Stasch, J.P.; Kaever, V.; Seifert, R. Nucleotidyl cyclase activity of soluble guanylyl cyclase in intact cells (2014), Biochem. Biophys. Res. Commun., 443, 1195-1199.
[Seeger 2014] Seeger, F.; Quintyn, R.; Tanimoto, A.; Williams, G.J.; Tainer, J.A.; Wysocki, V.H.; Garcin, E.D. Interfacial residues promote an optimal alignment of the catalytic center in human soluble guanylate cyclase: heterodimerization is required but not sufficient for activity (2014), Biochemistry, 53, 2153-2165.
[Baskaran 2011b] Baskaran, P.; Heckler, E.J.; van den Akker, F.; Beuve, A. Identification of residues in the heme domain of soluble guanylyl cyclase that are important for basal and stimulated catalytic activity (2011), PLoS ONE, 6, e26976.
[Allerston 2013] Allerston, C.K.; von Delft, F.; Gileadi, O. Crystal structures of the catalytic domain of human soluble guanylate cyclase (2013), PLoS ONE, 8, e57644.
[Ghosh 2012] Ghosh, A.; Stuehr, D.J. Soluble guanylyl cyclase requires heat shock protein 90 for heme insertion during maturation of the NO-active enzyme (2012), Proc. Natl. Acad. Sci. USA, 109, 12998-13003.
[Purohit 2013] Purohit, R.; Weichsel, A.; Montfort, W.R. Crystal structure of the alpha subunit PAS domain from soluble guanylyl cyclase (2013), Protein Sci., 22, 1439-1444.
[Stuehr 2021] Stuehr, D.J.; Misra, S.; Dai, Y.; Ghosh, A. Maturation, inactivation, and recovery mechanisms of soluble guanylyl cyclase (2021), J. Biol. Chem., 296, 100336.